L-arginine degradation via ADI pathway in Escherichia fergusonii (strain ATCC 35469 / DSM 13698 / CCUG 18766 / IAM 14443 / JCM 21226 / LMG 7866 / NBRC 102419 / NCTC 12128 / CDC 0568-73)

Class: Amino-acid degradation

Sub-pathway: carbamoyl phosphate from L-arginine
Step 1 of 2: Arginine deiminase, gene arcA (EFER_4332), UniProt B7LMS3, EC 3.5.3.6
  L-arginine + H2O = L-citrulline + NH4(+) [RHEA:19597]
  Location: Cytoplasm
  Evidence for the pathway: by sequence model
